Regulon: SMb20667 regulon
Species: Rhizobium sp. NGR234
Database: RegPrecise 3
Biological process: Sugar utilization
Regulator family: LacI
Regulator locus tag: NGR_b20310
Regulog: SMb20667 - Rhizobiales
Regulator type: Transcription factor
Size: 6 genes in 2 operons
Method: comparative genomics reconstruction; positions are relative to the first gene's start codon

Regulated operons:
- COG2271-ygbJ-ygbM-ygbK. Sites: TTTTGGCAGCGCTACCAATT at -136 (score 6.5); ACTTGGCAGCGCTGCCAAAC at -113 (score 6.4); TAATGGCAGCGCTGCCATCT at -81 (score 6.4). Genes: COG2271 (NGR_b20320): Putative sugar acid transporter, MFS family; ygbJ (NGR_b20330): 3-hydroxyacid dehydrogenase/reductase; ygbM (NGR_b20340): Hydroxypyruvate isomerase (EC 5.3.1.22); ygbK (NGR_b20350): Uncharacterized protein conserved in bacteria.
- SMb20667-ygbL. Sites: AGATGGCAGCGCTGCCATTA at -161 (score 6.4); GTTTGGCAGCGCTGCCAAGT at -129 (score 6.4); AATTGGTAGCGCTGCCAAAA at -106 (score 6.5). Genes: SMb20667 (NGR_b20310): Putative transcriptional regulator SMb20667, LacI family; ygbL (NGR_b20300): Ribulose-5-phosphate 4-epimerase and related epimerases and aldolases.
